Immune response and gene expression through the NF-kB signaling pathway in sepsis
The Omics Complexity in Sepsis: The Limits of the Personalized Medicine Approach. Sebastian Isac, et al. J Pers Med. 2024 Mar;14(3). PMC10971110, F3

Modulation of immune response and gene expression through the NF-kB signaling pathway in sepsis. GPB—Gram-positive bacteria; GNB—Gram-negative bacteria; PAMP—pathogen-associated molecular pattern; TLR—Toll-like receptor; LPS—lipopolysaccharide; LBP—lipopolysaccharide-binding protein; NF-kB—nuclear factor kappa B; MyD88—myeloid differentiation primary response 88; TRIF-TIR—Toll/interleukin-1 receptor domain-containing adaptor protein inducing interferon beta, also known as TICAM-1 (TIR-containing adaptor molecule 1); ssDNA—single-stranded DNA; dsDNA—double-stranded DNA; ssRNA—single-stranded RNA; CD—cluster of differentiation; CD40L—CD40 ligand; TNF-α—tumor necrosis factor alpha; IL—interleukin; CCL2—chemokine (C-C motif) ligand 2; CXCL2—C-X-C motif chemokine ligand 8

Automatic matches of the figure's words to Homo sapiens gene names (unchecked): TLR9, TLR3, TLR7, TLR2, TLR5, TLR6, TLR1, TLR4, MYD88, CCL2, CD86, CD80, LBP, CD40
